# IZUMO1R
Organism: Homo sapiens
Identifier: A6ND01
Protein name: Sperm-egg fusion protein Juno

Regulation collected from pathway and interaction resources:
IZUMO1 (Izumo sperm-egg fusion protein 1) acts on IZUMO1R [CellTalkDB, DIP, HINT, IntAct; PMID 27416963, 27309808, 27309818]

Intercellular roles and location: adhesion, cell adhesion, cell surface, extracellular, peripheral, plasma membrane, receptor, transmembrane